Possible Homo sapiens genes, matched automatically to the figure's text: FAS, TES, CIT, HDC

Caption: Biosynthesis pathway for nervonic acid production in the yeast Y. lipolytica. Nervonic acid is biosynthesized from the initiation unit of acetyl-CoA and the extension unit of malonyl-CoA with fatty acid synthetase. Green words represent the heterogeneous expression pathways; black words represent the native pathways; and red words represent selected for disruption in this study. Pyr: pyruvic acid; Ac-CoA: acetyl coenzyme A; CIT: citric acid; Mal-CoA: Malonyl coenzyme A; FAS: fatty acid synthase; TE: thioesterase; ACL: ATP citrate lyase; FAA1: acyl-CoA synthetase; FFA: free fatty acid; KS: ketoacyl-CoA synthase; KR: 3-ketoacyl-CoAreductase; DH: 3-hydroxyacyl-CoA dehydratase; ER: enoyl-CoA reductase; D15D: ∆15 desaturase; TAG: triacylglycerol
Paper: De novo synthesis of nervonic acid and optimization of metabolic regulation by Yarrowia lipolytica. Xin-Ru Zhao, et al. Bioresour Bioprocess. 2023 Dec;10(1):70. PMC10992393, F1
Pathway figure: De novo synthesis of nervonic acid and optimization of metabolic regulation by Yarrowia lipolytica
